Pyrazinamide
Homo sapiens, Comparative Toxicogenomics Database, MeSH D011718

Pyrazinamide results in increased expression of mRNA:
- ATF4, ATF6, DDIT3, ERN1, HSPA5 (PMID 28063906)

Pyrazinamide results in increased expression of protein:
- ATF4, DDIT3, HSPA5 (PMID 28063906)

Pyrazinamide results in increased phosphorylation of protein:
- EIF2AK3, EIF2S1 (PMID 28063906)

Pyrazinamide results in increased cleavage of protein:
- CASP3 (PMID 28063906)

Pyrazinamide affects the activity of protein:
- SLC22A12 (PMID 14694169)

Pyrazinamide results in increased expression of mRNA alternative form:
- XBP1 (PMID 28063906)

Interactions in context:
- [Isoniazid co-treated with Rifampin co-treated with Pyrazinamide co-treated with Ethambutol] affects the expression of ABCB11 protein (PMID 35835356)
- 4-phenylbutyric acid inhibits the reaction [Pyrazinamide results in increased expression of ATF4 protein] (PMID 28063906)
- [Isoniazid co-treated with Rifampin co-treated with Pyrazinamide co-treated with Ethambutol] results in increased expression of CYP7A1 protein (PMID 35835356)
- 4-phenylbutyric acid inhibits the reaction [Pyrazinamide results in increased expression of DDIT3 protein] (PMID 28063906)
- 4-phenylbutyric acid inhibits the reaction [Pyrazinamide results in increased phosphorylation of EIF2AK3 protein] (PMID 28063906)
- 4-phenylbutyric acid inhibits the reaction [Pyrazinamide results in increased phosphorylation of EIF2S1 protein] (PMID 28063906)
- GSTT1 gene polymorphism results in increased susceptibility to [Isoniazid co-treated with Rifampin co-treated with Pyrazinamide] (PMID 18397238)
- 4-phenylbutyric acid inhibits the reaction [Pyrazinamide results in increased expression of HSPA5 protein] (PMID 28063906)
- [Isoniazid co-treated with Rifampin co-treated with Pyrazinamide co-treated with Ethambutol] affects the expression of NR1H4 (PMID 35835356)
- [Isoniazid co-treated with Rifampin co-treated with Pyrazinamide co-treated with Ethambutol] results in increased expression of SLC10A1 (PMID 35835356)

Effects on cell and tissue processes:
- [Pyrazinamide co-treated with Rifampin co-treated with Isoniazid co-treated with Ethambutol] results in increased activation of immune response, in Blood, Leukocytes, Mononuclear (PMID 27933861)
- [[Pyrazinamide co-treated with Rifampin co-treated with Isoniazid co-treated with Ethambutol] results in increased activation of immune response] promotes the reaction [Ethambutol results in increased positive regulation of activated T cell proliferation], in T-Lymphocytes (PMID 27933861)
- [[Pyrazinamide co-treated with Rifampin co-treated with Isoniazid co-treated with Ethambutol] results in increased activation of immune response] promotes the reaction [Ethambutol results in increased secretion of GZMB protein], in T-Lymphocytes (PMID 27933861)
- [[Pyrazinamide co-treated with Rifampin co-treated with Isoniazid co-treated with Ethambutol] results in increased activation of immune response] promotes the reaction [Ethambutol results in increased secretion of IFNG protein], in T-Lymphocytes (PMID 27933861)
- [[Pyrazinamide co-treated with Rifampin co-treated with Isoniazid co-treated with Ethambutol] results in increased activation of immune response] promotes the reaction [Ethambutol results in increased secretion of IL13 protein], in T-Lymphocytes (PMID 27933861)
- [[Pyrazinamide co-treated with Rifampin co-treated with Isoniazid co-treated with Ethambutol] results in increased activation of immune response] promotes the reaction [Rifampin results in increased positive regulation of activated T cell proliferation], in T-Lymphocytes (PMID 27933861)
- [[Pyrazinamide co-treated with Rifampin co-treated with Isoniazid co-treated with Ethambutol] results in increased activation of immune response] promotes the reaction [Rifampin results in increased secretion of GZMB protein], in T-Lymphocytes (PMID 27933861)
- [[Pyrazinamide co-treated with Rifampin co-treated with Isoniazid co-treated with Ethambutol] results in increased activation of immune response] promotes the reaction [Rifampin results in increased secretion of IFNG protein], in T-Lymphocytes (PMID 27933861)
- [[Pyrazinamide co-treated with Rifampin co-treated with Isoniazid co-treated with Ethambutol] results in increased activation of immune response] promotes the reaction [Rifampin results in increased secretion of IL13 protein], in T-Lymphocytes (PMID 27933861)
- [[Pyrazinamide co-treated with Rifampin co-treated with Isoniazid co-treated with Ethambutol] results in increased activation of immune response] which results in increased positive regulation of CD4-positive, alpha-beta T cell differentiation, in Blood, Leukocytes, Mononuclear (PMID 27933861)
- [[Pyrazinamide co-treated with Rifampin co-treated with Isoniazid co-treated with Ethambutol] results in increased activation of immune response] which results in increased positive regulation of CD8-positive, alpha-beta T cell differentiation, in Blood, Leukocytes, Mononuclear (PMID 27933861)
- 4-phenylbutyric acid inhibits the reaction [Pyrazinamide results in increased apoptotic process], in Hep G2 Cells (PMID 28063906)
- Pyrazinamide results in increased apoptotic process, in Hep G2 Cells (PMID 28063906)
- Pyrazinamide results in decreased cell population proliferation, in Hep G2 Cells (PMID 28063906)
- [Isoniazid co-treated with Rifampin co-treated with Pyrazinamide co-treated with Ethambutol] affects the reaction [Bile Acids and Salts results in decreased cellular metabolic process], in Liver, Cell Line, Tumor (PMID 35835356)
- [Isoniazid co-treated with Rifampin co-treated with Pyrazinamide co-treated with Ethambutol] results in decreased cellular metabolic process, in Liver, Cell Line, Tumor (PMID 35835356)
- Pyrazinamide results in decreased cellular metabolic process, in Liver, Cell Line, Tumor (PMID 35835356)
- Pyrazinamide results in increased lactate biosynthetic process, in Hep G2 Cells (PMID 27461009)
- Pyrazinamide results in decreased membrane organization, in Hep G2 Cells (PMID 28063906)
- Pyrazinamide results in increased negative regulation of mitochondrial membrane potential, in Hep G2 Cells (PMID 27461009)
- Pyrazinamide results in increased positive regulation of mitophagy, in Hep G2 Cells (PMID 27461009)
- Pyrazinamide affects regulation of mitochondrial membrane potential, in Hep G2 Cells (PMID 28063906)
- Pyrazinamide results in decreased superoxide dismutase activity, in Hep G2 Cells, Cytoplasm (PMID 28063906)
